Organism: Homo sapiens
Source: PhosphoSitePlus regulatory sites

Modified sites with a known effect (4):
- T9 phosphorylation: STNENANtPAARLHR | function: molecular association, regulation; intracellular localization | process: cell cycle regulation; chromatin organization, altered | protein binding: NuMA-1 (disrupted); TPX2 (disrupted); KPNB1 (disrupted); KIFC1 (disrupted) | PMID 31434716
- K22 acetylation: HRFKNKGkDSTEMRR | domain IBB | function: activity, induced; molecular association, regulation; intracellular localization | protein binding: HuR (induced) | note: regulates HuR nuclear import through S105 phosphorylation and K22 acetylation ; promotes the nuclear localization of HuR; increases interaction with importin-beta in vitro | PMID 10801418; 15342649; 17919121
- S62 phosphorylation: SFPDDATsPLQENRN | domain IBB | function: molecular association, regulation; intracellular localization | process: cell cycle regulation; chromatin organization, altered; cytoskeletal reorganization | protein binding: NuMA-1 (disrupted); TPX2 (disrupted); KPNB1 (disrupted); KIFC1 (disrupted); GM130 (induced) | PMID 31434716; 33526712
- S105 phosphorylation: QAARKLLsREKQPPI | function: activity, induced; molecular association, regulation; intracellular localization | protein binding: HuR (induced) | note: regulates HuR nuclear import through S105 phosphorylation and K22 acetylation ; promotes the nuclear localization of HuR | PMID 15342649; 17919121

Protein: KPNA2 (karyopherin subunit alpha 2)
Protein type: Karyopherin; Nuclear import; Nucleoporin
UniProt: P52292
